grifolin
Homo sapiens, Comparative Toxicogenomics Database, MeSH C058858

Grifolin results in increased activity of protein:
- CASP3, CASP8, CASP9 (PMID 15949805)

Grifolin results in increased expression of protein:
- BAX (PMID 15949805)

Grifolin results in decreased expression of protein:
- BCL2 (PMID 15949805)

Grifolin affects the localization of protein:
- CYCS (PMID 15949805)
